adenosylcobalamin salvage from cobalamin

Source: MetaCyc pathway diagram

Identifier: PWY-6268

Processes:
1. a [reduced flavoprotein] + 2 cob(II)alamin-[corrinoid adenosyltranferase] => 2 H+ + 2 cob(I)alamin-[corrinoid adenosyltranferase] + an [oxidized flavoprotein]
   catalysed by: PduS
2. 2 cob(I)alamin + 2 H+ + an [oxidized flavoprotein] => a [reduced flavoprotein] + 2 cob(II)alamin
3. cob(I)alamin-[corrinoid adenosyltranferase] + ATP => adenosylcob(III)alamin-[corrinoid adenosyltranferase] + triphosphate
   catalysed by: CobA
4. adenosylcob(III)alamin-[corrinoid adenosyltranferase] => a [corrinoid adenosyltransferase] + adenosylcobalamin
5. cob(II)alamin + a [corrinoid adenosyltransferase] => cob(II)alamin-[corrinoid adenosyltranferase]
